Pathway figure: Osteoclasts and osteoarthritis: Novel intervention targets and therapeutic potentials during aging
Paper: Osteoclasts and osteoarthritis: Novel intervention targets and therapeutic potentials during aging. Haojue Wang, et al. Aging Cell. 2024 Apr;23(4):e14092. PMC11019147, F3
Text mining of the figure suggests these Homo sapiens genes: TRAF6, BCL2, TET2, KLF2, ULK1, BNIP3

Caption: Autophagy‐related signaling transduction in osteoclasts. Three major complexes are involved in the autophagy process: the mTORC1, ULK complex, and PI3K complex. Important signaling pathways related to osteoclast activities, such as the RANKL signaling pathway, MAPK signaling pathway, and AMPK signaling pathway, are regulated by these three complexes. AMPK, adenosine monophosphate (AMP) activated protein kinase; Bcl2, B‐cell lymphoma 2; BNIP3, BCL2 interacting protein 3; HIF‐1α, hypoxia inducible factor 1 subunit alpha; JNK, c‐Jun N‐terminal kinase; KLF2, Kruppel‐like factor 2; mTORC1, mechanistic target of rapamycin complex 1; P70S6K, p70 ribosomal protein S6 kinase; PI3K, phosphoinositide 3‐kinase; RANK, receptor activation of NF‐κB; TET2, ten‐eleven translocation 2; TRAF6, tumor necrosis factor receptor‐associated factor 6; ULK1, Unc‐51‐like kinase 1.
